RHEA:40779: 2-aminopentanenitrile + 2 H2O + H(+) = L-2-aminopentanoate + NH4(+)

Left side:
- 2-aminopentanenitrile: CHEBI:77400; formula C5H10N2, charge 0; SMILES CCCC(N)C#N
- H(+) [hydron]: CHEBI:15378; formula H, charge 1; SMILES [H+]
- 2 x H2O [water]: CHEBI:15377; formula H2O, charge 0; SMILES O
Right side:
- L-2-aminopentanoate [L-2-aminopentanoic acid zwitterion]: CHEBI:58441; formula C5H11NO2, charge 0; SMILES CCC[C@H]([NH3+])C(=O)[O-]
- NH4(+) [ammonium]: CHEBI:28938; formula H4N, charge 1; SMILES [NH4+]
Reaction SMILES (left to right): CCCC(N)C#N.[H]O[H].[H]O[H].[H+]>>CCC[C@H]([NH3+])C(=O)[O-].[H][N+]([H])([H])[H]
Status: approved, chemically balanced.
Comment: Submitter: Carine Vaxelaire (CEA) Published in: Journal of Molecular Catalysis B: Enzymatic 107 (2014) 79–88 "Large alpha-aminonitrilase activity screening of nitrilase superfamilymembers: Access to conversion and enantiospecificity by LC–MS"
